Pou2f1 (MGI:MGI:101898)
Organism: Mus musculus
Type: Gene Ontology causal activity model

Annotated activities:
- Pou2f1 has DNA binding [direct assay: PMID 14729276, PMID 15613485]
- Pou2f1 has chromatin binding; input Cr2 [direct assay: PMID 16735694]
- Pou2f1 acts causally upstream of or within positive regulation of transcription by RNA polymerase II (input Pax6) [genetic interaction: PMID 17140559]
- Pou2f1 acts causally upstream of or within lens induction in camera-type eye [genetic interaction: PMID 17140559]
- Pou2f1 acts causally upstream of or within positive regulation of transcription by RNA polymerase II [direct assay: PMID 14729276]
- Pou2f1 acts causally upstream of or within negative regulation of DNA-templated transcription [sequence orthology: PMID 11891224]
- Pou2f1 acts causally upstream of or within positive regulation of transcription by RNA polymerase II (input Gnrh1) [direct assay: PMID 16002402]
- Pou2f1 acts causally upstream of or within olfactory placode formation (results in formation of anatomical entity nasal pit) [genetic interaction: PMID 17140559]
- Pou2f1 has protein binding; input Tle5 [physical interaction: PMID 16002402]
- Pou2f1 has protein binding; input Tle4 [physical interaction: PMID 16002402]
- Pou2f1 has sequence-specific DNA binding [direct assay: PMID 17140559]
Other statements:
- Pou2f1 (located in nucleus (part of liver)) [direct assay: PMID 8131747]
- Pou2f1 (located in nucleus) [direct assay: PMID 15613485]
- Pou2f1 (part of transcription regulator complex) [direct assay: PMID 7969117]